Complex: DCS complex (Ptbp1, Ptbp2, Hnrph1, Hnrpf)
Species: Mus musculus
Database: CORUM
Functions: regulation of RNA splicing; regulation of mRNA splicing, via spliceosome; RNA binding; nucleus
Purification: ion exchange chromatography;  coimmunoprecipitation;  affinity chromatography technologies
Reference: PMID 11003644

Subunits (4):
- Ptbp1 (polypyrimidine tract binding protein 1): Polypyrimidine tract-binding protein 1 
- Ptbp2 (polypyrimidine tract binding protein 2): Polypyrimidine tract-binding protein 2 
- Hnrnpf (heterogeneous nuclear ribonucleoprotein F): Heterogeneous nuclear ribonucleoprotein F
- Hnrnph1 (heterogeneous nuclear ribonucleoprotein H1): Heterogeneous nuclear ribonucleoprotein H
